Organism: Homo sapiens
Source: miRTarBase
Content: experimentally tested microRNA to target interactions; genes are those of the organism named

Weak evidence from HITS-CLIP, PMID 19536157 (7):
FAM9C, MAK16, NOAZFP, NUP205, PALS2, TIMM8A, ZBTB46

Weak evidence from HITS-CLIP, PMID 21572407 (1):
- CNTNAP5 (contactin associated protein family member 5)

Weak evidence from HITS-CLIP, PMID 23313552 (2):
ZNF800, C1orf216

Weak evidence from HITS-CLIP, PMID 23824327 (17):
AGMO, AMDHD2, ANKS4B, ARNT, CCDC174, GP2, LRAT, MAPKAPK2, MPLKIP, NUS1, PNRC1, RPH3AL, SLC27A4, SYTL4, TAB1, VAPA, YARS2

Weak evidence from HITS-CLIP, PMID 24906430 (1):
YAE1

Weak evidence from PAR-CLIP, HITS-CLIP, PMID 21572407 (2):
ASS1, MGAT5

Weak evidence from PAR-CLIP, PMID 21572407 (7):
- ATG10 (autophagy related 10)
- BCL2L15 (BCL2 like 15)
- G3BP1 (G3BP stress granule assembly factor 1)
- GFPT1 (glutamine--fructose-6-phosphate transaminase 1)
- RBM12B (RNA binding motif protein 12B)
- SLC25A45 (solute carrier family 25 member 45)
- ZNF589 (zinc finger protein 589)

Weak evidence from PAR-CLIP, PMID 22012620 (8):
CHEK2, EFNA5, FCHO2, HEPHL1, OTUB2, PATZ1, SHISA6, TMOD2

Weak evidence from PAR-CLIP, PMID 22100165 (2):
SESN3, PRNP

Weak evidence from PAR-CLIP, PMID 23446348 (4):
- ELOVL5 (ELOVL fatty acid elongase 5)
- MSI2 (musashi RNA binding protein 2)
- MCTS1 (MCTS1 re-initiation and release factor)
- USP51 (ubiquitin specific peptidase 51)

Weak evidence from PAR-CLIP, PMID 23592263 (1):
RAB5C

Weak evidence from PAR-CLIP, PMID 26701625 (1):
USP22

Weak evidence from PAR-CLIP, PMID 27292025 (2):
ZNF578, ATOX1

microRNA: hsa-miR-3680-5p
